SynGO synapse annotation of Kif17
Organism: Mus musculus
Type: Gene Ontology causal activity model
Rationale: Fig.3: "NMDA-mediated synaptic activity and plasticity in Tg+/kif17-/- mice" KIF17 mutants show defects in LTP induction. These results suggest that mutation of the KIF17 CTD leads to defective NMDA receptor-dependent synaptic activity and plasticity. Fig.4 OE of KIF17 mutants in KIF17 null background showed that GluN2B clusters were much less mobile, traveling anterogradely at a much slower velocity. Fig.6/7 KIF17 mutants show reduced amounts of functional NMDARs on the neuronal surface.. Experimental description: "Transgenic founder mice were produced by microinjection...."
Gene products: Kif17

Annotated activities:
1. activity of Kif17 [PMID 22514311]
   part of: anterograde dendritic transport of neurotransmitter receptor complex (occurs in hippocampal formation) [PMID 22514311]